Inhibition of mitochondrial DNA polymerase gamma leading to kidney toxicity
Organism: Homo sapiens. WikiPathways WP5689.
Classified as: kidney disease pathway; kidney tubule cell

Molecular Adverse Outcome Pathway for AOP 256, "Inhibition of mitochondrial DNA polymerase gamma leading to kidney toxicity". Key Event nodes and the relationships between them are from AOP-Wiki RDF 97191db (2026-08-01); the green pathway nodes are the molecular pathways mapped to each Key Event and approved in the molAOP Builder (snapshot 2026-08-13).

How the pathway is wired (the order is not curated; it follows the arrows of the diagram):
1. KE1481: Inhibition of mitochondrial DNA polymerase gamma (Pol gamma) leads to KE1482: Depletion, mtDNA
2. KE1482: Depletion, mtDNA leads to KE177: Increase, Mitochondrial dysfunction
3. KE177: Increase, Mitochondrial dysfunction -- [Electron transport chain: OXPHOS system in mitochondria]
4. KE177: Increase, Mitochondrial dysfunction -- [Mitochondrial complex I assembly model OXPHOS system]
5. KE177: Increase, Mitochondrial dysfunction -- [Mitochondrial beta-oxidation]
6. KE177: Increase, Mitochondrial dysfunction -- [Mitochondrial carrier deficiency associated with shuttle disturbances]
7. KE177: Increase, Mitochondrial dysfunction -- [Oxidative phosphorylation]
8. KE177: Increase, Mitochondrial dysfunction -- [TCA cycle (aka Krebs or citric acid cycle)]
9. KE177: Increase, Mitochondrial dysfunction leads to KE709: Increase, Cytotoxicity (renal tubular cell)
10. KE709: Increase, Cytotoxicity (renal tubular cell) -- [Apoptosis modulation and signaling]
11. KE709: Increase, Cytotoxicity (renal tubular cell) -- [Host-pathogen interaction of human coronaviruses - apoptosis]
12. KE709: Increase, Cytotoxicity (renal tubular cell) leads to KE814: Occurrence, Kidney toxicity

Linked pathways: Apoptosis modulation and signaling; Host-pathogen interaction of human coronaviruses - apoptosis; Mitochondrial complex I assembly model OXPHOS system; Mitochondrial carrier deficiency associated with shuttle disturbances; Oxidative phosphorylation; Mitochondrial beta-oxidation; TCA cycle (aka Krebs or citric acid cycle); Electron transport chain: OXPHOS system in mitochondria
Notes on components:
- [Apoptosis modulation and signaling]: molAOP Builder mapping: high confidence, responsive connection; assessment relationship=responsive, basis=likely, specificity=includes, coverage=keysteps; approved 2026-08-11T11:47:32.632106
- [Host-pathogen interaction of human coronaviruses - apoptosis]: molAOP Builder mapping: medium confidence, responsive connection; assessment relationship=None, basis=None, specificity=None, coverage=None; approved 2026-02-25T12:29:07.474042
- [Mitochondrial complex I assembly model OXPHOS system]: molAOP Builder mapping: high confidence, responsive connection; assessment relationship=None, basis=None, specificity=None, coverage=None; approved 2026-07-29T17:45:03.200664
- [Mitochondrial carrier deficiency associated with shuttle disturbances]: molAOP Builder mapping: medium confidence, causative connection; assessment relationship=None, basis=None, specificity=None, coverage=None; approved 2026-03-01T12:25:08.715823
- [Oxidative phosphorylation]: molAOP Builder mapping: high confidence, other connection; assessment relationship=None, basis=None, specificity=None, coverage=None; approved 2026-07-23T09:05:45.158003
- [Mitochondrial beta-oxidation]: molAOP Builder mapping: medium confidence, undefined connection; assessment relationship=None, basis=None, specificity=None, coverage=None; approved 2026-05-11T18:35:50.387531
- [TCA cycle (aka Krebs or citric acid cycle)]: molAOP Builder mapping: medium confidence, undefined connection; assessment relationship=None, basis=None, specificity=None, coverage=None; approved 2026-05-11T18:32:08.534730
- [Electron transport chain: OXPHOS system in mitochondria]: molAOP Builder mapping: high confidence, other connection; assessment relationship=bidirectional, basis=known, specificity=includes, coverage=keysteps; approved 2026-07-29T16:51:24.932272
References:
- Martens M et al. (2022) Providing Adverse Outcome Pathways from the AOP-Wiki in a Semantic Web Format to Increase Usability and Accessibility of the Content Appl In Vitro Toxicol. PMID 35388368
- Martens M et al. (2018) Introducing WikiPathways as a Data-Source to Support Adverse Outcome Pathways for Regulatory Risk Assessment of Chemicals and Nanomaterials Front Genet. PMID 30622555